MNXR100651: Transport of Histidine by y+LAT1 or y+LAT2 with co-transporter of h in small intestine and kidney

Reaction: PMF (MNXM01) [side 1] + L-histidine (MNXM1107769) [side 1] + L-arginine (MNXM739527) [side 2] = PMF (MNXM01) [side 2] + L-histidine (MNXM1107769) [side 2] + L-arginine (MNXM739527) [side 1]
Mass and charge balanced. Transport between compartments.
Compounds:
- PMF (MNXM01; mnx:PMF), H, charge 1, SMILES [H+]
- L-histidine (MNXM1107769; chebi:57595), C6H9N3O2, charge 0, SMILES [NH3+][C@@H](CC1=CNC=N1)C(=O)[O-]
- L-arginine (MNXM739527; chebi:32682), C6H15N4O2, charge 1, SMILES NC(=[NH2+])NCCC[C@H]([NH3+])C(=O)[O-]
EC numbers: 2.A.29.19.1

The same reaction in each source database:
- BiGG HISyLATthc (Transport of Histidine by y+LAT1 or y+LAT2 with co-transporter of h in small intestine and kidney): H+ [cytosol] + L-Histidine [cytosol] + L-Arginine [extracellular] = L-Arginine [cytosol] + H+ [extracellular] + L-Histidine [extracellular]
- BiGG r2401 (Mitochondrial Carrier (MC)): L-Arginine [cytosol] + H+ [mitochondrion] + L-Histidine [mitochondrion] = H+ [cytosol] + L-Histidine [cytosol] + L-Arginine [mitochondrion]
- VMH HISyLATthc: h [extracellular] + L-arginine [cytosol] + L-histidine [extracellular] => h [cytosol] + L-arginine [extracellular] + L-histidine [cytosol]
- VMH r2401: h [cytosol] + L-arginine [mitochondrion] + L-histidine [cytosol] => h [mitochondrion] + L-arginine [cytosol] + L-histidine [mitochondrion]
